Candidate Homo sapiens genes, from OCR of the figure and alias matching: ESCO2, TFPI

Caption: Redesigned malonyl-CoA biosensor. (A) Scheme showing a previous synthetic gene circuit regulated by IPTG and mCoA. (B) Scheme showing a redesigned synthetic gene circuit regulated only by mCoA. At low levels of mCoA, FapR binds to its cognate operator and represses transcription. At increased levels, mCoA binds to FapR and causes a conformational change, allowing transcription of a fluorescent reporter gene. IPTG, isopropyl β-D-1-thiogalactopyranoside; lacI, E. coli lactose repressor; T7, bacteriophage T7 promoter; lacO, lacI repressor binding site; RBS, ribosome binding site; fapR, B. subtilis fatty acid biosynthetic pathway repressor; fapO, FapR repressor binding site; eGFP, enhanced GFP; mCoA, malonyl-CoA; ProfapR/sfGFP, constituitive lac promoters; sfGFP, superfolder GFP.
Paper: Development of a genetically-encoded biosensor for detection of polyketide synthase extender units in Escherichia coli. Edward Kalkreuter, et al. ACS Synth Biol. ;8(6):1391-1400. PMC6915837, F2
Pathway figure: Redesigned malonyl-CoA biosensor
